2-aminofluorene
Drosophila melanogaster, Comparative Toxicogenomics Database, MeSH C012177

Interactions in context:
- [MEI-9 co-treated with MEI-41] affects the susceptibility to 2-aminofluorene (PMID 7694108)
